Receptor: CALR
Organism: Homo sapiens
Protein name: Calreticulin

Ligands in cell-cell communication lists:
1. MBL2 (Mannose-binding protein C): listed by Cellinker (via LIANA)
2. MTNR1A (Melatonin receptor type 1A): listed by Cellinker (via LIANA); most lists have ligand and receptor the other way round
3. TSHR (Thyrotropin receptor): listed by Cellinker (via LIANA); most lists have ligand and receptor the other way round